pronephros development enabled by pkd2 (D.rerio)
Organism: Danio rerio
Type: Gene Ontology causal activity model

Activities:
1. activity of pkd2 [PMID 35835458]
   is causally upstream of or within pronephros development [PMID 35835458]

Gene products: pkd2